Organism: Roseiflexus sp. (strain RS-1)

Sub-pathway: AMP from adenine
Step 1 of 1: Adenine phosphoribosyltransferase, gene apt (RoseRS_0741), UniProt A5URA4, EC 2.4.2.7
  AMP + diphosphate = 5-phospho-alpha-D-ribose 1-diphosphate + adenine [RHEA:16609]
  Location: Cytoplasm
  Evidence for the pathway: by sequence model

Pathway: AMP biosynthesis via salvage pathway (purine metabolism) in Roseiflexus sp. (strain RS-1).
